acyl-ACP:1-acyl-sn-glycerol-3-phosphate 2-O-acyltransferase
KEGG reaction R09381

Equation:
Acyl-[acyl-carrier protein] + 1-Acyl-sn-glycerol 3-phosphate <=> Acyl-carrier protein + Phosphatidate

Compounds:
  Acyl-[acyl-carrier protein] (C00173, C3H4OSR2)
  Acyl-carrier protein (C00229, HSR)
  Phosphatidate (C00416, C5H7O8PR2)
  1-Acyl-sn-glycerol 3-phosphate (C00681, C4H8O7PR)

Substrate-product pairs:
  Phosphatidate / 1-Acyl-sn-glycerol 3-phosphate (RC00037)
  Acyl-[acyl-carrier protein] / Acyl-carrier protein (RC00039)

Enzymes:
  1-acylglycerol-3-phosphate O-acyltransferase (EC 2.3.1.51)

Orthologs:
  1-acyl-sn-glycerol-3-phosphate acyltransferase (plsC, K00655): Arabidopsis ATS2; E. coli plsC
  lysophosphatidate acyltransferase (AGPAT1_2, K13509): human AGPAT1, AGPAT2; budding yeast SLC1
  lysocardiolipin and lysophospholipid acyltransferase (LCLAT1, AGPAT8, K13513): human LCLAT1; Arabidopsis LPAT4, LPAT5
  lysophospholipid acyltransferase 1/2 (MBOAT1_2, K13517): human MBOAT2, MBOAT1
  lysophospholipid acyltransferase (LPT1, ALE1, K13519): budding yeast ALE1; Arabidopsis LPLAT1, LPLAT2
  lysophosphatidic acid acyltransferase / lysophosphatidylinositol acyltransferase (AGPAT3_4, K13523): human AGPAT3, AGPAT4; Arabidopsis LPAT3, LPAT2
  abhydrolase domain-containing protein 5 (ABHD5, CGI-58, K13699): human ABHD5

Cross-references:
  RHEA: 42299
